FKBP2 (Homo sapiens): relations recorded in HumanCyc
The pairs below are inferred automatically from reactions and complexes. Any citations are for those, not for the pair itself.

FKBP2 controls consumption of peptidylproline (omega=180).
FKBP2 controls production of peptidylproline (omega=0).